Pathway figure: Toll-like receptors (TLRs) signaling pathway
Paper: Reactive Glia Inflammatory Signaling Pathways and Epilepsy. Pascual Sanz, et al. Int J Mol Sci. 2020 Jun;21(11):4096. PMC7312833, F1
Possible Homo sapiens genes, matched automatically to the figure's text: HMGB1, IL1B, TLR4, IL1R1, TLR3, TRAF6, TRAF3, TBK1, IRF3, TNF

Caption: Toll-like receptors (TLRs) signaling pathway. Schematic view of the components of the TLRs signaling pathways. See text for details. TLR4, RAGE, and IL-1R1 are mainly located at the plasma membrane, whereas TLR3 is located in intracellular vesicles. Components of the pathway that are increased in epilepsy are in blue. Therapeutic strategies to prevent the pathway are in red. NAC+SFN: N-acetyl-cysteine plus sulforaphane; α-HMGB1: anti-high mobility group box 1 monoclonal antibody; α-IL-1β: anti-interleukin-1β monoclonal antibody. Pointed arrows indicate direction of the signaling pathway. Blunt arrows indicate inhibition.
